PBI2 (SGD:S000004960)
GO-CAM causal activity model. Organism: Saccharomyces cerevisiae S288C.

Annotated activities:
- PBI2 has endopeptidase inhibitor activity [direct assay: PMID 2015812]
- PBI2 acts in vacuole fusion, non-autophagic [direct assay: PMID 9159115]
- PBI2 acts in regulation of proteolysis [mutant phenotype: PMID 2015812]
Other statements:
- PBI2 (located in cytoplasm) [high throughput direct assay: PMID 14562095]
- PBI2 (located in cytosol) [direct assay: PMID 9159115]
- PBI2 (located in nucleus) [high throughput direct assay: PMID 14562095]